Left side:
- 3-hydroxy-L-kynurenine [3-hydroxy-L-kynurenine zwitterion]: CHEBI:58125; formula C10H12N2O4, charge 0; SMILES Nc1c(O)cccc1C(=O)C[C@H]([NH3+])C(=O)[O-]
- glyoxylate: CHEBI:36655; formula C2HO3, charge -1; SMILES O=CC(=O)[O-]
Right side:
- 4-(2-amino-3-hydroxyphenyl)-2,4-dioxobutanoate: CHEBI:157756; formula C10H8NO5, charge -1; SMILES Nc1c(O)cccc1C(=O)CC(=O)C(=O)[O-]
- glycine [glycine zwitterion]: CHEBI:57305; formula C2H5NO2, charge 0; SMILES [NH3+]CC(=O)[O-]
Reaction SMILES (left to right): NC1=C(O)C=CC=C1C(=O)C[C@H]([NH3+])C(=O)[O-].[H]C(=O)C(=O)[O-]>>NC1=C(O)C=CC=C1C(=O)CC(=O)C(=O)[O-].[NH3+]CC(=O)[O-]
Status: approved, chemically balanced.

Literature: PMID:19029248, PMID:2072101, PMID:18620547, PMID:11880382, PMID:12220660, PMID:16262702

These participants make up RHEA:65904: 3-hydroxy-L-kynurenine + glyoxylate = 4-(2-amino-3-hydroxyphenyl)-2,4-dioxobutanoate + glycine
Cross-references: KEGG R12694; MetaCyc RXN-22000
Comment: RHEA:65904 part of RHEA:65900
Specific form of: an L-alpha-amino acid + glyoxylate = a 2-oxocarboxylate + glycine (RHEA:81619)
